Complex: Rb1-Runx2 complex
Species: Mus musculus
Database: CORUM
Description: pRb physically interacts with the osteoblast transcription factor, CBFA1, and associates with osteoblast-specific promoters in vivo in a CBFA1-dependent fashion. Association of pRb with CBFA1 and promoter sequences results in synergistic transactivation of an osteoblast-specific reporter.
Functions: osteoblast differentiation
Purification: pull down
Reference: PMID 11545733

Subunits (2):
- Rb1 (RB transcriptional corepressor 1): Retinoblastoma-associated protein 
- Runx2 (runt related transcription factor 2): Runt-related transcription factor 2
